Mutation-caused aberrant SOD1 to retrograde axonal transport
KEGG network element N01160, Homo sapiens
Type: Variant

## Definition
SOD1* -| (DCTN+DNAH+DNAI+DNALI1+DNAL)

## Steps
1. SOD1* inhibits (DCTN+DNAH+DNAI+DNALI1+DNAL) ((DCTN1+DCTN2+DCTN3+DCTN4+DCTN5+DCTN6+(ACTR1A, ACTR1B)+ACTR10)+(DNAH1, DNAH2, DNAH3, DNAH5, DNAH6, DNAH7, DNAH8, DNAH9, DNAH10, DNAH11, DNAH12, DNAH17)+(DNAI1, DNAI2)+DNALI1+(DNAL1, DNAL4)).

## Variants
- 6647v1 (SOD1*)  SOD1 mutation

## Genes
- SOD1; superoxide dismutase 1 (GeneID 6647)
- DCTN1; dynactin subunit 1 (GeneID 1639)
- DCTN2; dynactin subunit 2 (GeneID 10540)
- DCTN3; dynactin subunit 3 (GeneID 11258)
- DCTN4; dynactin subunit 4 (GeneID 51164)
- DCTN5; dynactin subunit 5 (GeneID 84516)
- DCTN6; dynactin subunit 6 (GeneID 10671)
- ACTR1A; actin related protein 1A (GeneID 10121)
- ACTR1B; actin related protein 1B (GeneID 10120)
- ACTR10; actin related protein 10 (GeneID 55860)
- DNAH1; dynein axonemal heavy chain 1 (GeneID 25981)
- DNAH2; dynein axonemal heavy chain 2 (GeneID 146754)
- DNAH3; dynein axonemal heavy chain 3 (GeneID 55567)
- DNAH5; dynein axonemal heavy chain 5 (GeneID 1767)
- DNAH6; dynein axonemal heavy chain 6 (GeneID 1768)
- DNAH7; dynein axonemal heavy chain 7 (GeneID 56171)
- DNAH8; dynein axonemal heavy chain 8 (GeneID 1769)
- DNAH9; dynein axonemal heavy chain 9 (GeneID 1770)
- DNAH10; dynein axonemal heavy chain 10 (GeneID 196385)
- DNAH11; dynein axonemal heavy chain 11 (GeneID 8701)
- DNAH12; dynein axonemal heavy chain 12 (GeneID 201625)
- DNAH17; dynein axonemal heavy chain 17 (GeneID 8632)
- DNAI1; dynein axonemal intermediate chain 1 (GeneID 27019)
- DNAI2; dynein axonemal intermediate chain 2 (GeneID 64446)
- DNALI1; dynein axonemal light intermediate chain 1 (GeneID 7802)
- DNAL1; dynein axonemal light chain 1 (GeneID 83544)
- DNAL4; dynein axonemal light chain 4 (GeneID 10126)

## Network maps
- Amyotrophic lateral sclerosis (nt06464)
- Pathways of neurodegeneration (nt06466)

## Pathways
- Amyotrophic lateral sclerosis (hsa05014)

## Diseases
- Amyotrophic lateral sclerosis (ALS) (H00058)

## References
- Zhang F et al. Interaction between familial amyotrophic lateral sclerosis (ALS)-linked SOD1 mutants and the dynein complex. J Biol Chem 282:16691-9 (2007) doi:10.1074/jbc.M609743200
- Smith EF et al. The role of mitochondria in amyotrophic lateral sclerosis. Neurosci Lett 710:132933 (2019) doi:10.1016/j.neulet.2017.06.052
- Schon EA and Przedborski S. Mitochondria: the next (neurode)generation. Neuron 70:1033-53 (2011) doi:10.1016/j.neuron.2011.06.003
